An enzyme

Reaction
- beta-D-galactosyl-(1->4)-L-rhamnose + phosphate = L-rhamnose + alpha-D-galactose 1-phosphate

Reactions in KEGG
- beta-D-Galactosyl-(1->4)-L-rhamnose + Orthophosphate <=> L-Rhamnose + alpha-D-Galactose 1-phosphate (R09632)

Substrates
- beta-D-galactosyl-(1->4)-L-rhamnose; phosphate

Products
- L-rhamnose; alpha-D-galactose 1-phosphate

The enzyme described above: beta-D-galactosyl-(1->4)-L-rhamnose phosphorylase
EC 2.4.1.247
Class: Transferases > Glycosyltransferases > Hexosyltransferases
Systematic name: beta-D-galactosyl-(1->4)-L-rhamnose:phosphate 1-alpha-D-galactosyltransferase
Also called: D-galactosyl-beta1->4-L-rhamnose phosphorylase; GalRhaP

Comment
- The enzyme from Clostridium phytofermentans is also active towards towards beta-D-galactosyl derivatives of L-mannose, L-lyxose, D-glucose, 2-deoxy-D-glucose, and D-galactose in this order. Differs from 1,3-beta-galactosyl-N-acetylhexosamine phosphorylase (EC 2.4.1.211) in being active towards L-rhamnose and inactive towards N-acetyl hexosamine derivatives.

Orthologs
- beta-D-galactosyl-(1->4)-L-rhamnose phosphorylase (K15534)

History
- EC 2.4.1.247 created 2009

References
- Nakajima M et al. Characterization of three beta-galactoside phosphorylases from Clostridium phytofermentans: discovery of d-galactosyl-beta1->4-l-rhamnose phosphorylase. J Biol Chem 284:19220-7 (2009) PMID:19491100
